A compound

Properties:
Formula: C13H23N3O5
Exact mass: 301.1638
Mol weight: 301.34

Name of this compound: (Ac)2-L-Lys-D-Ala
KEGG compound C02487
Also called: (Ac)2-L-lysyl-D-alanine

Cross-references:
PubChem: 5500
ChEBI: 269
NIKKAJI: J2.736.941C
